Organism: Chloroflexia
Source: RegPrecise 3
Regulator type: Transcription factor
Regulation mode: repressor
Genomes: Chloroflexus aggregans DSM 9485 (14 genes); Chloroflexus sp. Y-400-fl (14 genes)
Most common sites: AAAGTGAAACATTTCACCGA, TTTATGAAACGTTACACTCT, TTTGTGAAACGTTTCATCCA, CGTATGAAACGTTACACAAA, GTAATGAAACGTTTCATACC

Regulated gene orthologs, most conserved first:
- COG3459 (Cellobiose phosphorylase): 2 of 2 genomes (Cagg_0091, Chy400_4165)
- Caur_3857 (Putative sugar ABC transporter, solute-binding component): 2 of 2 genomes (Cagg_0090, Chy400_4166)
- Caur_3858 (Putative sugar ABC transporter, solute-binding component): 2 of 2 genomes (Cagg_0089, Chy400_4167)
- Caur_3859 (Putative sugar ABC transporter, inner membrane component): 2 of 2 genomes (Cagg_0088, Chy400_4168)
- Caur_3860 (Putative sugar ABC transporter, inner membrane component): 2 of 2 genomes (Cagg_0087, Chy400_4169)
- tolB (Hypothetical six-bladed beta-propeller, TolB-like protein): 2 of 2 genomes (Cagg_0086, Chy400_4170)
- Caur_3862 (hypothetical protein): 2 of 2 genomes (Cagg_0085, Chy400_4171)
- Caur_3863 (Putative sugar ABC transporter, inner membrane component): 2 of 2 genomes (Cagg_0084, Chy400_4172)
- Caur_3864 (Putative sugar ABC transporter, inner membrane component): 2 of 2 genomes (Cagg_0083, Chy400_4173)
- COG5368 (conserved hypothetical protein): 2 of 2 genomes (Cagg_0082, Chy400_4174)
- bglR (Putative beta-glucoside utilization pathway transcriptional regulator, LacI family): 2 of 2 genomes (Cagg_0081, Chy400_4175)
- Caur_3867 (conserved hypothetical protein): 2 of 2 genomes (Cagg_0080, Chy400_4176)
- GH35 (glycoside hydrolase family 35): 2 of 2 genomes (Cagg_0079, Chy400_4177)
- bglX (Beta-glucosidase-related glycosidase): 2 of 2 genomes (Cagg_0078, Chy400_4178)

Regulog: Caur_3866 - Chloroflexia
Biological process: Beta-glucosides utilization
Effector: Beta-glucoside
Regulator family: LacI
